Caption: NTRK downstream signal pathway and function. NTRK has the typical structure of extracellular ligand binding domains, a transmembrane region, and intracellular kinase domain. When NTRK binds with its ligand, the downstream PI3K/MAPK/PLC pathway will be activated and cause cell survival, proliferation, and differentiation. BDNF—brain-derived neurotrophic factor; NT4—neurotrophin 4; NGF—neurotrophin nerve growth factor; NT3—neurotrophin 3; PI3K—Phosphoinositide 3-kinase; MAPK—Mitogen-activated protein kinase; PLC—Phospholipase C.
Paper: The Challenge and Opportunity of NTRK Inhibitors in Non-Small Cell Lung Cancer. Haixia Qin, et al. Int J Mol Sci. 2022 Mar;23(6):2916. PMC8954929, F1
Pathway figure: Challenge and Opportunity of NTRK Inhibitors in Non-Small Cell Lung Cancer
